KIDD_GENOTYPE_DIFF
Arabidopsis thaliana, PlantGSEA

Differentially regulated genes  by the genotype from the microarray. (Table S2 PubmedID:19671879)

Collection: Literature

Genes (296):
AT4G13210, AT4G24350, UBC17, UGT73B2, AT4G28230, WDL1, AT1G59740, AT1G33811, RBP45B, AT4G28160, WRKY3, TBL41, RLP26, JAL22, UMAMIT17, AT4G30450, MLP165, MAF4, NATA1, LYM2, AT5G52390, HCHIB, TRX1, AT1G12010, PAL4,
AT1G31690, DIN11, PGIP2, AT5G33370, ORA59, AT1G12570, MEE3, AT3G44970, AT2G41090, PMAT2, AT4G16260, SQD1, GPDHp, GSTF3, GPAT6, NIC2, EXPA9, CYP86A4, RIN4, PGL5, OLEO4, MYB106, AT1G31550, ZIP5, GLL22,
PCC1, GH3.3, CKX1, APR1, AT1G54050, AT5G48740, AAE3, AT5G57340, GSTF2, AT4G13180, TT7, AT1G11850, AT3G16530, AT3G05730, LAX3, JAL33, AT5G38000, AT1G31710, TTG1, MPK12, AT3G58000, FMO, XND1, AT1G06830, GTR2,
AT5G38020, LTL1, AT5G62770, AT4G29700, AT5G17700, XYP2, AT1G14580, AT3G22240, ALMT12, MRH1, AACT1, SYP112, IMS2, AT5G35480, ESP, HIPP20, ATBETAFRUCT4, ANK, AT1G12320, NUP155, ASA1, AT5G37990, AT5G52810, AT5G66440, HSPRO2,
AT5G55720, NRT1.5, AT3G43270, AT4G01870, AT3G59710, AT1G49750, AT1G52190, TPPF, AT1G04800, AT1G54010, NDB1, PR4, AT2G04570, RUL1, SNRK2.5, AT4G11290, AT2G03020, JMT, TSB2, UMAMIT12, PNP-A, MYR1, IAA14, AT3G48080, UMAMIT30,
AT2G03980, AMY1, PBS3, LTPG1, AT5G23820, ZIP7, AT2G46140, APS1, AT4G27300, PDF1.2, CYP71A19, AT3G23090, PGR3, AT3G18170, AT2G39690, GLR5, PYK10, ABCA7, MAF5, LCR68, NAC083, MAM1, AAP4, CYP79F1, AT2G38300,
AT5G22580, PRP2, AGL20, BHLH101, GER2, AT3G47380, AGP4, AT3G20370, AT4G25780, RTFL5, AT3G53730, AT5G03350, NF-YA2, AT4G11310, IRT3, AT3G28220, AT5G55450, emb2076, LOX2, AT1G79620, GSTU7, AT5G22860, ATCSLA15, AXR3, GDPD6,
CIPK1, ST2A, PBP1, CYP71B13, AT1G06760, AT1G54020, LTP2, RLP19, TIFY7, AT3G11930, AT2G39980, CYP86A7, AO1, AT3G57600, CP12-2, CTL2, AT2G44140, CM3, PFT1, HA11, JAL31, AT5G59330, AT1G67865, IGMT1, HMT-1,
AT1G21010, RHA1B, IGMT3, AZI1, EXL7, CYP79B3, IGMT5, LLG2, AT1G75280, CYP708A3, PIP2E, BCAT4, AT5G11710, AT3G53310, EMP1, AT14A, AT4G14650, AT2G20870, AT1G33340, FAR1, MPK3, MRU1, AT4G01390, AT1G23390, AT4G24340,
iqd33, UGT75B1, AT5G20820, AT3G19620, MVP1, AT3G46370, PRB1, AT5G58390, AT4G31860, AT1G62290, AT5G18430, CYP81F4, AT5G57785, AT1G17860, AT1G68500, DR4, AT3G52550, APL, AT2G22930, AT3G55310, AT4G11190, IGMT4, CYP79F2, AGY1, AT1G66100,
CYP71B12, AT1G65500, AKR4C8, NF-YA6, AT1G76800, UMAMIT37, AT3G03580, FLA11, AT5G50335, AT1G71695, GASA4, OMTF3, AT2G28780, VSP1, EXLB1, AT5G06330, QQS, AT5G02940, AT4G18440, AT3G16670, FLC, AT1G80170, SQE6, ABCG31, NIMIN1,
AT1G62510, ALF5, MES17, PIP1;4, PDF1.2b, P58IPK, ELI3-1, AT3G55290, PMEPCRA, SDD1, AT2G34810, AT2G37130, AT5G10830, ARD3, JAL34, GRP3S, AT2G44130, CLH1, AT3G42570, AT2G15830, AT3G23550
